MNXR204103: reaction in the MetaNetX namespace

Reaction: L-aceric acid (MNXM818876) [side 1] = L-aceric acid (MNXM818876) [side 2]
Mass and charge balanced. Transport between compartments.
Compounds:
- L-aceric acid (MNXM818876; metacycM:CPD-20946), C6H9O6, charge -1, SMILES C[C@@H]1OC(O)[C@@H](O)[C@@]1(O)C(=O)[O-]

The same reaction in each source database:
- VMH ACERAtex: Aceric acid (3-C-carboxy-5-deoxy-l-xylose) (rare sugar in rhamnogalacturonan II) [extracellular] => Aceric acid (3-C-carboxy-5-deoxy-l-xylose) (rare sugar in rhamnogalacturonan II) [periplasm]
